# oxamate carbamoyltransferase
KEGG ortholog K22601
Symbol: hpxY
EC: 2.1.3.5

Reactions catalysed:
  Carbamoyl phosphate + Oxamate <=> Orthophosphate + Oxalureate (R02937)

Pathways:
  Purine metabolism (map00230)
  Metabolic pathways (map01100)
  Microbial metabolism in diverse environments (map01120)

Functional classification:
  Enzymes > 2. Transferases > 2.1  Transferring one-carbon groups > 2.1.3  Carboxy- and carbamoyltransferases > 2.1.3.5  oxamate carbamoyltransferase

Cross-references:
  COG: COG0154
  GO: 0050205

References:
  Pope SD et al. Purine utilization by Klebsiella oxytoca M5al: genes for ring-oxidizing and -opening enzymes. J Bacteriol 191:1006-17 (2009) doi:10.1128/JB.01281-08
  Hicks KA and Ealick SE. Biochemical and structural characterization of Klebsiella pneumoniae oxamate amidohydrolase in the uric acid degradation pathway. Acta Crystallogr D Struct Biol 72:808-16 (2016) doi:10.1107/S2059798316007099
